RFPL3S (Homo sapiens): relations recorded in Comparative Toxicogenomics Database
Pathway Commons computed the links between genes from records about chemicals. Many just mean that two genes share a chemical or a treatment in the cited papers.

RFPL3S has its expression controlled by NOG [PMID 27188386].
RFPL3S is affected by Copper [PMID 20971185]; acrylamide [PMID 32763439]; benzo[a]pyrene [PMID 27901495]; cisplatin [PMID 27392435]; dorsomorphin [PMID 27188386]; methylmercury chloride [PMID 28001369]; quercetin [PMID 21632981]; valproic acid [PMID 23179753, 24383497, 26272509, 27188386].